CHD2: pathway-derived functional interactions
Reactome functional interaction network. Organism: Homo sapiens.

CHD2 acts on [expression control] BRCA1, CCNK, CHD6, EDN1, EZH2, FANCA, GATA3, GFI1, GRHL3, IRF4, KDM5B, SRCAP, TEX15.
CHD2 is acted on by [expression control] BCLAF1, HNF4A, TAF1.